Regulator: GCN5
Species: Saccharomyces cerevisiae S288C
Database: Saccharomyces Genome Database
Regulator gene: YGR252W, histone acetyltransferase GCN5

Activated targets (5):
- HHT1 (YBR010W), histone H3: chromatin immunoprecipitation-qPCR, cell cycle G1/S phase transition; chromatin immunoprecipitation-qPCR, G1/S transition of mitotic cell cycle; Western blot
- UBP8 (YMR223W), ubiquitin-specific protease UBP8: cellular respiration
- HHT2 (YNL031C), histone H3: chromatin immunoprecipitation-qPCR, G1/S transition of mitotic cell cycle; chromatin immunoprecipitation-qPCR; Western blot
- SVS1 (YPL163C), Svs1p
- CLN2 (YPL256C), cyclin CLN2

Targets with no stated sign (2):
- SPT2 (YER161C), Spt2p: Western blot
- INM1 (YHR046C), inositol monophosphate 1-phosphatase INM1: chromatin immunoprecipitation-qPCR, cellular response to inositol
